Organism: Homo sapiens
EC: 3.6.5.-
General function: Involved in signal transducer activity
Specific function: Guanine nucleotide-binding proteins (G proteins) are involved as modulators or transducers in various transmembrane signaling systems. The G(i) proteins are involved in hormonal regulation of adenylate cyclase:they inhibit the cyclase in response to beta-adrenergic stimuli
Domains: G-alpha (PF00503)

Associated metabolites
Guanosine triphosphate; Guanosine diphosphate; Guanosine monophosphate

Gene Ontology
Function: nucleotide binding; gtp binding; guanyl ribonucleotide binding; guanyl nucleotide binding; purine nucleotide binding; signal transducer activity; molecular transducer activity; binding
Process: g-protein coupled receptor protein signaling pathway; cell surface receptor linked signaling pathway; signaling pathway; signaling; signal transduction; regulation of cellular process; regulation of biological process; biological regulation

References
PMID 15489334, PMID 18083107, PMID 2834384, PMID 3120178, PMID 3100330, PMID 2837412, PMID 12359238

Protein: Guanine nucleotide-binding protein G(i) subunit alpha-2 (gene GNAI2, UniProt P04899, HMDBP11464, locus 3p21); also called Adenylate cyclase-inhibiting G alpha protein